# Cortical microtubule stabilization complex, KANK2 variant
Organism: Homo sapiens
Complex Portal accession: CPX-20447
Also called: CMSC complex

Tethers microtubule plus ends to the cell cortex, linking microtubule dynamics with cell adhesion and polarity. By anchoring microtubules at sites of exocytosis, cell migration, and neuronal morphogenesis, the complex ensures proper cytoskeletal organization and spatial coordination of cellular processes. Complex also clusters strongly around focal adhesions at the leading cell edge and promote their disassembly. Disruption of complex components KANK2, PPFIBP1, or KIF21A leads to defects in microtubule organization, focal adhesion turnover, and cell motility. Moreover, pathogenic mutations, such as those in KIF21A associated with congenital fibrosis of the extraocular muscles (CFEOM) or in KANK2 linked to nephrotic syndrome, disturb this regulatory interface, underscoring the complex’s essential role in coordinating cytoskeletal dynamics with cellular function.

Properties: KANK2 acts as a bridge between Talin at focal adhesions and the cortical microtubule stabilization complex. Within this assembly, the SAM-domain containing proteins PPFIBP1 and PPFIA1 form a scaffold that connects KANK2 and the coiled-coil adaptor ERC1. ERC1, in turn, helps organize cortical clusters of PHLDB2, which recruits CLASP1 and CLASP2 to the cell periphery, enabling microtubule plus-end anchoring at the cortex. Similar to KANK1, KANK2 recruits KIF21A to the CMSCs at focal adhesions rims where it promotes microtubule capture and stability. Complex formation with the predominantly associated adaptor KANK1 (Q14678) or its paralogue KANK2 (this complex) is cell type-dependent: KANK1 mediates general microtubule capture at adhesions, whereas KANK2 refines CMSC function in podocytes and other specialized cells.

Gene Ontology: microtubule associated complex (GO:0005875); plus-end-directed microtubule motor activity (GO:0008574); cell cortex (GO:0005938); establishment or maintenance of cell polarity (GO:0007163)

Components:
1. CLASP2 (CLIP-associating protein 2, UniProt O75122)
2. PPFIA1 (Liprin-alpha-1, UniProt Q13136)
3. KANK2 (KN motif and ankyrin repeat domain-containing protein 2, UniProt Q63ZY3)
4. CLASP1 (CLIP-associating protein 1, UniProt Q7Z460)
5. KIF21A (Kinesin-like protein KIF21A, UniProt Q7Z4S6)
6. PHLDB2 (Pleckstrin homology-like domain family B member 2, UniProt Q86SQ0)
7. PPFIBP1 (Liprin-beta-1, UniProt Q86W92)
8. ERC1 (ELKS/Rab6-interacting/CAST family member 1, UniProt Q8IUD2)

Disease: Fibrosis of extraocular muscles, congenital, 1 [(CFEOM1); MIM:135700]: A congenital ocular motility disorder marked by restrictive ophthalmoplegia affecting extraocular muscles innervated by the oculomotor and/or trochlear nerves. It is clinically characterized by anchoring of the eyes in downward gaze, ptosis, and backward tilt of the head. Patients affected by congenital fibrosis of extraocular muscles type 1 show an absence of the superior division of the oculomotor nerve (cranial nerve III) and corresponding oculomotor subnuclei.; Nephrotic syndrome 16 [(NPHS16); MIM:617783]: An autosomal recessive-linked form of nephrotic syndrome, a renal disease clinically characterized by severe proteinuria, resulting in complications such as hypoalbuminemia, hyperlipidemia and edema. Kidney biopsies show non-specific histologic changes such as focal segmental glomerulosclerosis and diffuse mesangial proliferation. Some affected individuals have an inherited steroid-resistant form that progresses to end-stage renal failure.
PDB structures: 5YBV
hu.MAP: huMAP3_02734.1
Evidence: biological system reconstruction evidence based on inference from background scientific knowledge used in manual assertion (ECO:0005547)
References: PMID 28491287, PMID 27410476, PMID 24120883, PMID 29183992